EC 3.4.21.122: transmembrane protease serine 2 (BRENDA) (part 1 of 3)

Yamamoto, M.; Matsuyama, S.; Li, X.; Takeda, M.; Kawaguchi, Y.; Inoue, J.I.; Matsuda, Z. Identification of nafamostat as a potent inhibitor of Middle East respiratory syndrome coronavirus S protein-mediated membrane fusion using the split-protein-based cell-cell fusion assay (2016), Antimicrob. Agents Chemother., 60, 6532-6539 .
Organisms: Homo sapiens
Protein: TMPRSS2 (O15393)
Inhibitors (-): Nafamostat (potent inhibitor of protein-mediated membrane fusion, blocks MERS-CoV infection in vitro)
Application: analysis (development of a cell-based fusion assay for the S protein in a TMPRSS2-dependent manner using cell lines expressing Renilla luciferase-based split reporter proteins. S-protein is stably expressed in the effector cells, and the corresponding receptor for S, CD26, is stably coexpressed with TMPRSS2 in the target cells. Membrane fusion between the effector and target cells is quantitatively measured by determining the Renilla luciferase activity. The assay is optimized for a 384-well format)

Wilson, S.; Greer, B.; Hooper, J.; Zijlstra, A.; Walker, B.; Quigley, J.; Hawthorne, S. The membrane-anchored serine protease, TMPRSS2, activates PAR-2 in prostate cancer cells (2005), Biochem. J., 388, 967-972 .
Organisms: Homo sapiens
Protein: TMPRSS2 (O15393)
Function: physiological function (treatment of LNCaP cells with a cellular immunopurified TMPRSS2 protease induces a transient increase in intracellular calcium. This calcium mobilization is inhibited by cellular pretreatment with a specific PAR-2 antagonist and also by cellular pretreatment with suramin or 2-APB (2-aminoethoxydiphenyl borate))
Source tissue: LNCaP cell; prostate gland
Purification: from prostate cancer cells, via a polyclonal anti-human TMPRSS2 antibody
Application: medicine (treatment of LNCaP cells with a cellular immunopurified TMPRSS2 protease induces a transient increase in intracellular calcium. This calcium mobilization is inhibited by cellular pretreatment with a specific PAR-2 antagonist and also by cellular pretreatment with suramin or 2-APB (2-aminoethoxydiphenyl borate))
Names used: epitheliasin; TMPRSS2

Meyer, D.; Sielaff, F.; Hammami, M.; Boettcher-Friebertshaeuser, E.; Garten, W.; Steinmetzer, T. Identification of the first synthetic inhibitors of the type II transmembrane serine protease TMPRSS2 suitable for inhibition of influenza virus activation (2013), Biochem. J., 452, 331-343 .
Organisms: Homo sapiens
Protein: TMPRSS2 (O15393)
Substrates and products: Boc-Leu-GLy-Arg-7-amido-4-methylcoumarin + H2O -> Boc-Leu-Gly-Arg + 7-amino-4-methylcoumarin; Boc-Phe-Gly-Arg-7-amido-4-methylcoumarin + H2O -> Boc-Phe-Gly-Arg + 7-amino-4-methylcoumarin; Boc-Phe-Ser-Arg-7-amido-4-methylcoumarin + H2O -> Boc-Phe-Ser-Arg + 7-amino-4-methylcoumarin; CH3-O-CO-D-cyclohexylalanine-Gly-Arg-4-nitroanilide + H2O -> CH3-O-CO-D-cyclohexylalanine-Gly-Arg + 4-nitroaniline (58% of the activtiy with CH3-SO2-D-Arg-Gly-Arg-4-nitroanilide); CH3-SO2-D-Arg-Gly-Arg-4-nitroanilide + H2O -> CH3-SO2-D-Arg-Gly-Arg + 4-nitroaniline; CH3-SO2-D-Arg-Pro-Arg-7-amido-4-methylcoumarin + H2O -> CH3-SO2-D-Arg-Pro-Arg + 7-amino-4-methylcoumarin; CH3-SO2-D-cyclohexylalanine-Gly-Arg-4-nitroanilide + H2O -> CH3-SO2-D-cyclohexylalanine-Gly-Arg-4-nitroaniline (54% of the activtiy with CH3-SO2-D-Arg-Gly-Arg-4-nitroanilide); CH3-SO2-D-cyclohexylglycine-Gly-Arg-4-nitroanilide + H2O -> CH3-SO2-D-cyclohexylglycine-Gly-Arg + 4-nitroaniline (70% of the activtiy with CH3-SO2-D-Arg-Gly-Arg-4-nitroanilide); D-cyclohexylalanine-Gly-Arg-4-nitroanilide + H2O -> D-cyclohexylalanine-Gly-Arg + 4-nitroaniline; D-hexahydrotyrosine-Gly-Arg-4-nitroanilide + H2O -> D-hexahydrotyrosine-Gly-Arg + 4-nitroaniline (87% of the activtiy with CH3-SO2-D-Arg-Gly-Arg-4-nitroanilide); D-Phe-Pro-Arg-7-amido-4-methylcoumarin + H2O -> D-Phe-Pro-Arg + 7-amino-4-methylcoumarin; Tos-Gly-Pro-Arg-7-amido-4-methylcoumarin + H2O -> Tos-Gly-Pro-Arg + 7-amino-4-methylcoumarin; Tos-Gly-Pro-Lys-7-amido-4-methylcoumarin + H2O -> Tos-Gly-Pro-Lys + 7-amino-4-methylcoumarin
Inhibitors (-): 1-[(2R)-4-(4-benzylpiperazin-1-yl)-4-oxo-2-[(phenylmethanesulfonyl)amino]butanoyl]-N-[(4-carbamimidoylphenyl)methyl]-L-prolinamide; 3-[(2S)-2-[(2',4'-dichloro[1,1'-biphenyl]-3-sulfonyl)amino]-3-(4-[2-[(methylcarbamoyl)amino]ethyl]piperidin-1-yl)-3-oxopropyl]benzene-1-carboximidamide; 3-[(2S)-2-[(2',4'-dimethoxy[1,1'-biphenyl]-3-sulfonyl)amino]-3-(4-[2-[(methylcarbamoyl)amino]ethyl]piperidin-1-yl)-3-oxopropyl]benzene-1-carboximidamide; 3-[(2S)-3-[4-(2-aminoethyl)piperidin-1-yl]-2-[(2',4'-dichloro[1,1'-biphenyl]-3-sulfonyl)amino]-3-oxopropyl]benzene-1-carboximidamide (treatment of cells with 10 microM inhibitor causes a 10fold and 100fold reduction in virus titres of A/Hamburg H1N1 and A/Aichi H3N2 respectively, at 24 h); 3-[(2S)-3-[4-[(cyclohexylcarbamoyl)amino]piperidin-1-yl]-2-[(2',4'-dichloro[1,1'-biphenyl]-3-sulfonyl)amino]-3-oxopropyl]benzene-1-carboximidamide; 3-[(2S)-3-[4-[(cyclohexylcarbamoyl)amino]piperidin-1-yl]-2-[(2',4'-dimethoxy[1,1'-biphenyl]-3-sulfonyl)amino]-3-oxopropyl]benzene-1-carboximidamide; 3-[(2S)-3-[4-[2-([[4-(2-aminoethyl)cyclohexyl]carbamoyl]amino)ethyl]piperidin-1-yl]-2-[(2',3'-dichloro[1,1'-biphenyl]-3-sulfonyl)amino]-3-oxopropyl]benzene-1-carboximidamide; 3-[(2S)-3-[4-[2-([[4-(2-aminoethyl)cyclohexyl]carbamoyl]amino)ethyl]piperidin-1-yl]-2-[(2',4'-dichloro[1,1'-biphenyl]-3-sulfonyl)amino]-3-oxopropyl]benzene-1-carboximidamide; 3-[(2S)-3-[4-[2-([[4-(2-aminoethyl)cyclohexyl]carbamoyl]amino)ethyl]piperidin-1-yl]-2-[(2',4'-dimethoxy[1,1'-biphenyl]-3-sulfonyl)amino]-3-oxopropyl]benzene-1-carboximidamide; 3-[(2S)-3-[4-[2-([[4-(2-aminoethyl)cyclohexyl]carbamoyl]amino)ethyl]piperidin-1-yl]-2-[(2'-chloro-4'-ethoxy[1,1'-biphenyl]-3-sulfonyl)amino]-3-oxopropyl]benzene-1-carboximidamide; 3-[(2S)-3-[4-[2-([[4-(2-aminoethyl)cyclohexyl]carbamoyl]amino)ethyl]piperidin-1-yl]-2-[(2'-chloro[1,1'-biphenyl]-3-sulfonyl)amino]-3-oxopropyl]benzene-1-carboximidamide; 3-[(2S)-3-[4-[2-([[4-(2-aminoethyl)cyclohexyl]carbamoyl]amino)ethyl]piperidin-1-yl]-2-[(2'-fluoro[1,1'-biphenyl]-3-sulfonyl)amino]-3-oxopropyl]benzene-1-carboximidamide; 3-[(2S)-3-[4-[2-([[4-(2-aminoethyl)cyclohexyl]carbamoyl]amino)ethyl]piperidin-1-yl]-2-[(3',4'-dichloro[1,1'-biphenyl]-3-sulfonyl)amino]-3-oxopropyl]benzene-1-carboximidamide; 3-[(2S)-3-[4-[2-([[4-(2-aminoethyl)cyclohexyl]carbamoyl]amino)ethyl]piperidin-1-yl]-2-[(3'-fluoro[1,1'-biphenyl]-3-sulfonyl)amino]-3-oxopropyl]benzene-1-carboximidamide; 3-[(2S)-3-[4-[2-([[4-(2-aminoethyl)cyclohexyl]carbamoyl]amino)ethyl]piperidin-1-yl]-2-[(4'-chloro[1,1'-biphenyl]-3-sulfonyl)amino]-3-oxopropyl]benzene-1-carboximidamide; 3-[(2S)-3-[4-[2-([[4-(2-aminoethyl)cyclohexyl]carbamoyl]amino)ethyl]piperidin-1-yl]-2-[(4'-ethoxy[1,1'-biphenyl]-3-sulfonyl)amino]-3-oxopropyl]benzene-1-carboximidamide; 3-[(2S)-3-[4-[2-([[4-(2-aminoethyl)cyclohexyl]carbamoyl]amino)ethyl]piperidin-1-yl]-2-[(4'-fluoro[1,1'-biphenyl]-3-sulfonyl)amino]-3-oxopropyl]benzene-1-carboximidamide; 4-[4-[([1-[3-carbamimidoyl-N-(2',3'-dichloro[1,1'-biphenyl]-3-sulfonyl)-L-phenylalanyl]piperidin-4-yl]carbamoyl)amino]cyclohexyl]-N-methylbutanamide; 4-[4-[([1-[3-carbamimidoyl-N-(2',4'-dichloro[1,1'-biphenyl]-3-sulfonyl)-L-phenylalanyl]piperidin-4-yl]carbamoyl)amino]cyclohexyl]-N-methylbutanamide; 4-[4-[([1-[3-carbamimidoyl-N-(2',4'-dimethoxy[1,1'-biphenyl]-3-sulfonyl)-L-phenylalanyl]piperidin-4-yl]carbamoyl)amino]cyclohexyl]-N-methylbutanamide; 4-[4-[([1-[3-carbamimidoyl-N-(2'-chloro-4'-ethoxy[1,1'-biphenyl]-3-sulfonyl)-L-phenylalanyl]piperidin-4-yl]carbamoyl)amino]cyclohexyl]-N-methylbutanamide; 4-[4-[([1-[3-carbamimidoyl-N-(2'-fluoro[1,1'-biphenyl]-3-sulfonyl)-L-phenylalanyl]piperidin-4-yl]carbamoyl)amino]cyclohexyl]-N-methylbutanamide; 4-[4-[([1-[3-carbamimidoyl-N-(3',4'-dichloro[1,1'-biphenyl]-3-sulfonyl)-L-phenylalanyl]piperidin-4-yl]carbamoyl)amino]cyclohexyl]-N-methylbutanamide; 4-[4-[([1-[3-carbamimidoyl-N-(3'-fluoro[1,1'-biphenyl]-3-sulfonyl)-L-phenylalanyl]piperidin-4-yl]carbamoyl)amino]cyclohexyl]-N-methylbutanamide; 4-[4-[([1-[3-carbamimidoyl-N-(4'-fluoro[1,1'-biphenyl]-3-sulfonyl)-L-phenylalanyl]piperidin-4-yl]carbamoyl)amino]cyclohexyl]-N-methylbutanamide
Inhibitors (-): 5-oxo-N-(phenylmethanesulfonyl)-5-[4-(pyrimidin-2-yl)piperazin-1-yl]-D-norvalyl-N-[(4-carbamimidoylphenyl)methyl]-L-prolinamide; 5-[4-[(benzyloxy)carbonyl]piperazin-1-yl]-5-oxo-N-(phenylmethanesulfonyl)-D-norvalyl-N-[(4-carbamimidoylphenyl)methyl]-L-prolinamide; benzyl 4-[(3R)-4-[(2S)-2-[[(4-carbamimidoylphenyl)methyl]carbamoyl]pyrrolidin-1-yl]-4-oxo-3-[(phenylmethanesulfonyl)amino]butanoyl]piperazine-1-carboxylate; D-arginyl-N-[(4-carbamimidoylphenyl)methyl]-L-prolinamide; D-homophenylalanyl-N-[(4-carbamimidoylphenyl)methyl]-L-alaninamide; D-homophenylalanyl-N-[(4-carbamimidoylphenyl)methyl]-L-prolinamide; D-homotyrosinyl-N-[(4-carbamimidoylphenyl)methyl]-L-alaninamide; D-phenylalanyl-N-[(4-carbamimidoylphenyl)methyl]-L-prolinamide; methyl 1-[3-carbamimidoyl-N-(naphthalene-2-sulfonyl)-L-phenylalanyl]piperidine-4-carboxylate; N-(3-[[(2S)-1-[4-(2-aminoethyl)piperidin-1-yl]-3-(3-carbamimidoylphenyl)-1-oxopropan-2-yl]sulfamoyl]phenyl)-beta-alaninamide; N-(3-[[(2S)-3-(3-carbamimidoylphenyl)-1-(4-[2-[(benzylcarbamoyl)amino]ethyl]piperidin-1-yl)-1-oxopropan-2-yl]sulfamoyl]phenyl)-beta-alaninamide; N-(3-[[(2S)-3-(3-carbamimidoylphenyl)-1-(4-[2-[(cyclohexylcarbamoyl)amino]ethyl]piperidin-1-yl)-1-oxopropan-2-yl]sulfamoyl]phenyl)-beta-alaninamide; N-(3-[[(2S)-3-(3-carbamimidoylphenyl)-1-(4-[2-[(ethylcarbamoyl)amino]ethyl]piperidin-1-yl)-1-oxopropan-2-yl]sulfamoyl]phenyl)-beta-alaninamide; N-(3-[[(2S)-3-(3-carbamimidoylphenyl)-1-(4-[2-[(methylcarbamoyl)amino]ethyl]piperidin-1-yl)-1-oxopropan-2-yl]sulfamoyl]phenyl)-beta-alaninamide; N-(3-[[(2S)-3-(3-carbamimidoylphenyl)-1-(4-[2-[(phenylcarbamoyl)amino]ethyl]piperidin-1-yl)-1-oxopropan-2-yl]sulfamoyl]phenyl)-beta-alaninamide; N-(3-[[(2S)-3-(3-carbamimidoylphenyl)-1-[4-[(benzylcarbamoyl)amino]piperidin-1-yl]-1-oxopropan-2-yl]sulfamoyl]phenyl)-beta-alaninamide; N-(3-[[(2S)-3-(3-carbamimidoylphenyl)-1-[4-[(cyclohexylcarbamoyl)amino]piperidin-1-yl]-1-oxopropan-2-yl]sulfamoyl]phenyl)-beta-alaninamide; N-(3-[[(2S)-3-(3-carbamimidoylphenyl)-1-[4-[(ethylcarbamoyl)amino]piperidin-1-yl]-1-oxopropan-2-yl]sulfamoyl]phenyl)-beta-alaninamide; N-(3-[[(2S)-3-(3-carbamimidoylphenyl)-1-[4-[(methylcarbamoyl)amino]piperidin-1-yl]-1-oxopropan-2-yl]sulfamoyl]phenyl)-beta-alaninamide; N-(3-[[(2S)-3-(3-carbamimidoylphenyl)-1-[4-[(phenylcarbamoyl)amino]piperidin-1-yl]-1-oxopropan-2-yl]sulfamoyl]phenyl)-beta-alaninamide; N-(3-[[(2S)-3-(3-carbamimidoylphenyl)-1-[4-[2-(carbamoylamino)ethyl]piperidin-1-yl]-1-oxopropan-2-yl]sulfamoyl]phenyl)-beta-alaninamide; N-(phenylmethanesulfonyl)-4-carbamimidoyl-D-phenylalanyl-N-[(4-carbamimidoylphenyl)methyl]-L-prolinamide; N-(phenylmethanesulfonyl)-4-cyano-D-phenylalanyl-N-[(4-carbamimidoylphenyl)methyl]-L-prolinamide; N-(phenylmethanesulfonyl)-D-alanyl-N-[(4-carbamimidoylphenyl)methyl]-L-prolinamide; N-(phenylmethanesulfonyl)-D-alpha-aspartyl-N-[(4-carbamimidoylphenyl)methyl]-L-prolinamide; N-(phenylmethanesulfonyl)-D-cyclohexylalanyl-N-[(4-carbamimidoylphenyl)methyl]-L-prolinamide; N-(phenylmethanesulfonyl)-D-leucyl-N-[(4-carbamimidoylphenyl)methyl]-L-prolinamide; N-(phenylmethanesulfonyl)-D-phenylalanyl-N-[(4-carbamimidoylphenyl)methyl]-L-prolinamide; N-(phenylmethanesulfonyl)-D-valyl-N-[(4-carbamimidoylphenyl)methyl]-L-prolinamide; N-(phenylmethanesulfonyl)-L-leucyl-N-[(4-carbamimidoylphenyl)methyl]-L-prolinamide; N-(phenylmethanesulfonyl)glycyl-N-[(4-carbamimidoylphenyl)methyl]-L-prolinamide; N-[(4-carbamimidoylphenyl)methyl]-1-[(2R)-4-(morpholin-4-yl)-4-oxo-2-[(phenylmethanesulfonyl)amino]butanoyl]-L-prolinamide; N-[(4-carbamimidoylphenyl)methyl]-1-[(2R)-4-oxo-2-[(phenylmethanesulfonyl)amino]-4-(piperazin-1-yl)butanoyl]-L-prolinamide; N-[(4-carbamimidoylphenyl)methyl]-1-[(2R)-4-oxo-2-[(phenylmethanesulfonyl)amino]-4-[4-(propan-2-yl)piperazin-1-yl]butanoyl]-L-prolinamide; N-[(4-carbamimidoylphenyl)methyl]-1-[(2R)-4-oxo-2-[(phenylmethanesulfonyl)amino]-4-[4-(pyrimidin-2-yl)piperazin-1-yl]butanoyl]-L-prolinamide; N-[(4-carbamimidoylphenyl)methyl]-1-[(2R)-4-[4-(2-hydroxyethyl)piperazin-1-yl]-4-oxo-2-[(phenylmethanesulfonyl)amino]butanoyl]-L-prolinamide
Inhibitors (-): N-[(4-carbamimidoylphenyl)methyl]-1-[(2R)-4-[4-(3,5-dimethylphenyl)piperazin-1-yl]-4-oxo-2-[(phenylmethanesulfonyl)amino]butanoyl]-L-prolinamide; N-[(4-carbamimidoylphenyl)methyl]-1-[(2R)-4-[4-[3-(dimethylamino)propyl]piperazin-1-yl]-4-oxo-2-[(phenylmethanesulfonyl)amino]butanoyl]-L-prolinamide; N-[3-([(2S)-3-(3-carbamimidoylphenyl)-1-[4-(carbamoylamino)piperidin-1-yl]-1-oxopropan-2-yl]sulfamoyl)phenyl]-beta-alaninamide; N2-(phenylmethanesulfonyl)-D-arginyl-N-[(4-carbamimidoylphenyl)methyl]-L-2-aminobutanoylamide; N2-(phenylmethanesulfonyl)-D-arginyl-N-[(4-carbamimidoylphenyl)methyl]-L-alaninamide; N2-(phenylmethanesulfonyl)-D-arginyl-N-[(4-carbamimidoylphenyl)methyl]-L-argininamide; N2-(phenylmethanesulfonyl)-D-arginyl-N-[(4-carbamimidoylphenyl)methyl]-L-isoleucinamide; N2-(phenylmethanesulfonyl)-D-arginyl-N-[(4-carbamimidoylphenyl)methyl]-L-leucinamide; N2-(phenylmethanesulfonyl)-D-arginyl-N-[(4-carbamimidoylphenyl)methyl]-L-norvalinamide; N2-(phenylmethanesulfonyl)-D-arginyl-N-[(4-carbamimidoylphenyl)methyl]-L-phenylalaninamide; N2-(phenylmethanesulfonyl)-D-arginyl-N-[(4-carbamimidoylphenyl)methyl]-L-prolinamide; N2-(phenylmethanesulfonyl)-D-arginyl-N-[(4-carbamimidoylphenyl)methyl]-L-serinamide; N2-(phenylmethanesulfonyl)-D-arginyl-N-[(4-carbamimidoylphenyl)methyl]-L-valinamide; N2-(phenylmethanesulfonyl)-D-arginyl-N-[(4-carbamimidoylphenyl)methyl]glycinamide; N2-(phenylmethanesulfonyl)-D-arginyl-N-[[2-(aminomethyl)-5-chlorophenyl]methyl]-L-prolinamide; N2-(phenylmethanesulfonyl)-D-arginyl-N6-[(benzyloxy)carbonyl]-N-[(4-carbamimidoylphenyl)methyl]-L-lysinamide; N2-(phenylmethanesulfonyl)-D-homoarginyl-N-[(4-carbamimidoylphenyl)methyl]-L-prolinamide; N2-(phenylmethanesulfonyl)-D-homophenylalanyl-N-[(4-carbamimidoylphenyl)methyl]-L-prolinamide; N2-(phenylmethanesulfonyl)-D-lysyl-N-[(4-carbamimidoylphenyl)methyl]-L-prolinamide; N2-(phenylmethanesulfonyl)-N-tert-butoxy-D-asparaginyl-N-[(4-carbamimidoylphenyl)methyl]-L-prolinamide; N2-(phenylmethanesulfonyl)-N6-(benzyloxycarbonyl)-D-lysyl-N-[(4-carbamimidoylphenyl)methyl]-L-prolinamide; N2-(phenylmethanesulfonyl)-O-(tert-butyl)-D-glutamyl-N-[(4-carbamimidoylphenyl)methyl]-L-prolinamide; tert-butyl N2-(phenylmethanesulfonyl)-D-arginyl-N-[(4-carbamimidoylphenyl)methyl]-L-alpha-asparaginate
Ki: 0.0000009 mM for 3-[(2S)-3-[4-[2-([[4-(2-aminoethyl)cyclohexyl]carbamoyl]amino)ethyl]piperidin-1-yl]-2-[(2',4'-dichloro[1,1'-biphenyl]-3-sulfonyl)amino]-3-oxopropyl]benzene-1-carboximidamide (50 mM Tris/HCl buffer, pH 8.0, 22°C); 0.000001 mM for 3-[(2S)-3-[4-[2-([[4-(2-aminoethyl)cyclohexyl]carbamoyl]amino)ethyl]piperidin-1-yl]-2-[(2',4'-dimethoxy[1,1'-biphenyl]-3-sulfonyl)amino]-3-oxopropyl]benzene-1-carboximidamide (50 mM Tris/HCl buffer, pH 8.0, 22°C); 0.0000027 mM for 3-[(2S)-3-[4-[2-([[4-(2-aminoethyl)cyclohexyl]carbamoyl]amino)ethyl]piperidin-1-yl]-2-[(2',3'-dichloro[1,1'-biphenyl]-3-sulfonyl)amino]-3-oxopropyl]benzene-1-carboximidamide (50 mM Tris/HCl buffer, pH 8.0, 22°C); 0.000003 mM for 3-[(2S)-3-[4-[(cyclohexylcarbamoyl)amino]piperidin-1-yl]-2-[(2',4'-dimethoxy[1,1'-biphenyl]-3-sulfonyl)amino]-3-oxopropyl]benzene-1-carboximidamide (50 mM Tris/HCl buffer, pH 8.0, 22°C); 0.000004 mM for 4-[4-[([1-[3-carbamimidoyl-N-(2',4'-dichloro[1,1'-biphenyl]-3-sulfonyl)-L-phenylalanyl]piperidin-4-yl]carbamoyl)amino]cyclohexyl]-N-methylbutanamide (50 mM Tris/HCl buffer, pH 8.0, 22°C); 0.0000045 mM for 4-[4-[([1-[3-carbamimidoyl-N-(2',4'-dimethoxy[1,1'-biphenyl]-3-sulfonyl)-L-phenylalanyl]piperidin-4-yl]carbamoyl)amino]cyclohexyl]-N-methylbutanamide (50 mM Tris/HCl buffer, pH 8.0, 22°C); 0.0000048 mM for 3-[(2S)-3-[4-[2-([[4-(2-aminoethyl)cyclohexyl]carbamoyl]amino)ethyl]piperidin-1-yl]-2-[(4'-ethoxy[1,1'-biphenyl]-3-sulfonyl)amino]-3-oxopropyl]benzene-1-carboximidamide (50 mM Tris/HCl buffer, pH 8.0, 22°C); 0.000005 mM for 3-[(2S)-3-[4-[(cyclohexylcarbamoyl)amino]piperidin-1-yl]-2-[(2',4'-dichloro[1,1'-biphenyl]-3-sulfonyl)amino]-3-oxopropyl]benzene-1-carboximidamide (50 mM Tris/HCl buffer, pH 8.0, 22°C); 0.0000054 mM for 3-[(2S)-3-[4-[2-([[4-(2-aminoethyl)cyclohexyl]carbamoyl]amino)ethyl]piperidin-1-yl]-2-[(4'-chloro[1,1'-biphenyl]-3-sulfonyl)amino]-3-oxopropyl]benzene-1-carboximidamide (50 mM Tris/HCl buffer, pH 8.0, 22°C); 0.000006 mM for N-(3-[[(2S)-3-(3-carbamimidoylphenyl)-1-[4-[(cyclohexylcarbamoyl)amino]piperidin-1-yl]-1-oxopropan-2-yl]sulfamoyl]phenyl)-beta-alaninamide (50 mM Tris/HCl buffer, pH 8.0, 22°C); 0.000007 mM for N-(3-[[(2S)-3-(3-carbamimidoylphenyl)-1-(4-[2-[(phenylcarbamoyl)amino]ethyl]piperidin-1-yl)-1-oxopropan-2-yl]sulfamoyl]phenyl)-beta-alaninamide (50 mM Tris/HCl buffer, pH 8.0, 22°C); 0.0000073 mM for 3-[(2S)-3-[4-[2-([[4-(2-aminoethyl)cyclohexyl]carbamoyl]amino)ethyl]piperidin-1-yl]-2-[(4'-chloro[1,1'-biphenyl]-3-sulfonyl)amino]-3-oxopropyl]benzene-1-carboximidamide (50 mM Tris/HCl buffer, pH 8.0, 22°C); 0.0000078 mM for 3-[(2S)-3-[4-[2-([[4-(2-aminoethyl)cyclohexyl]carbamoyl]amino)ethyl]piperidin-1-yl]-2-[(2'-chloro-4'-ethoxy[1,1'-biphenyl]-3-sulfonyl)amino]-3-oxopropyl]benzene-1-carboximidamide (50 mM Tris/HCl buffer, pH 8.0, 22°C); 0.000008 mM for N-(3-[[(2S)-1-[4-(2-aminoethyl)piperidin-1-yl]-3-(3-carbamimidoylphenyl)-1-oxopropan-2-yl]sulfamoyl]phenyl)-beta-alaninamide (50 mM Tris/HCl buffer, pH 8.0, 22°C); 0.00001 mM for N-(3-[[(2S)-3-(3-carbamimidoylphenyl)-1-(4-[2-[(methylcarbamoyl)amino]ethyl]piperidin-1-yl)-1-oxopropan-2-yl]sulfamoyl]phenyl)-beta-alaninamide (50 mM Tris/HCl buffer, pH 8.0, 22°C); 0.000011 mM for N-(3-[[(2S)-3-(3-carbamimidoylphenyl)-1-(4-[2-[(ethylcarbamoyl)amino]ethyl]piperidin-1-yl)-1-oxopropan-2-yl]sulfamoyl]phenyl)-beta-alaninamide (50 mM Tris/HCl buffer, pH 8.0, 22°C); 0.000011 mM for 3-[(2S)-2-[(2',4'-dichloro[1,1'-biphenyl]-3-sulfonyl)amino]-3-(4-[2-[(methylcarbamoyl)amino]ethyl]piperidin-1-yl)-3-oxopropyl]benzene-1-carboximidamide (50 mM Tris/HCl buffer, pH 8.0, 22°C); 0.000013 mM for 3-[(2S)-2-[(2',4'-dimethoxy[1,1'-biphenyl]-3-sulfonyl)amino]-3-(4-[2-[(methylcarbamoyl)amino]ethyl]piperidin-1-yl)-3-oxopropyl]benzene-1-carboximidamide (50 mM Tris/HCl buffer, pH 8.0, 22°C); 0.000016 mM for N-(3-[[(2S)-3-(3-carbamimidoylphenyl)-1-[4-[2-(carbamoylamino)ethyl]piperidin-1-yl]-1-oxopropan-2-yl]sulfamoyl]phenyl)-beta-alaninamide (50 mM Tris/HCl buffer, pH 8.0, 22°C); 0.000017 mM for N-(3-[[(2S)-3-(3-carbamimidoylphenyl)-1-[4-[(phenylcarbamoyl)amino]piperidin-1-yl]-1-oxopropan-2-yl]sulfamoyl]phenyl)-beta-alaninamide (50 mM Tris/HCl buffer, pH 8.0, 22°C)
Ki: 0.000017 mM for 4-[4-[([1-[3-carbamimidoyl-N-(2'-chloro-4'-ethoxy[1,1'-biphenyl]-3-sulfonyl)-L-phenylalanyl]piperidin-4-yl]carbamoyl)amino]cyclohexyl]-N-methylbutanamide (50 mM Tris/HCl buffer, pH 8.0, 22°C); 0.000018 mM for N2-(phenylmethanesulfonyl)-D-arginyl-N-[(4-carbamimidoylphenyl)methyl]-L-alaninamide (50 mM Tris/HCl buffer, pH 8.0, 22°C); 0.000018 mM for N-(3-[[(2S)-3-(3-carbamimidoylphenyl)-1-(4-[2-[(benzylcarbamoyl)amino]ethyl]piperidin-1-yl)-1-oxopropan-2-yl]sulfamoyl]phenyl)-beta-alaninamide (50 mM Tris/HCl buffer, pH 8.0, 22°C); 0.000019 mM for N2-(phenylmethanesulfonyl)-D-arginyl-N-[(4-carbamimidoylphenyl)methyl]-L-prolinamide (50 mM Tris/HCl buffer, pH 8.0, 22°C); 0.000019 mM for N2-(phenylmethanesulfonyl)-N-tert-butoxy-D-asparaginyl-N-[(4-carbamimidoylphenyl)methyl]-L-prolinamide (50 mM Tris/HCl buffer, pH 8.0, 22°C); 0.000019 mM for 4-[4-[([1-[3-carbamimidoyl-N-(2',3'-dichloro[1,1'-biphenyl]-3-sulfonyl)-L-phenylalanyl]piperidin-4-yl]carbamoyl)amino]cyclohexyl]-N-methylbutanamide (50 mM Tris/HCl buffer, pH 8.0, 22°C); 0.00002 mM for N2-(phenylmethanesulfonyl)-D-lysyl-N-[(4-carbamimidoylphenyl)methyl]-L-prolinamide (50 mM Tris/HCl buffer, pH 8.0, 22°C); 0.00002 mM for D-homotyrosinyl-N-[(4-carbamimidoylphenyl)methyl]-L-alaninamide (50 mM Tris/HCl buffer, pH 8.0, 22°C); 0.000021 mM for N2-(phenylmethanesulfonyl)-D-homoarginyl-N-[(4-carbamimidoylphenyl)methyl]-L-prolinamide (50 mM Tris/HCl buffer, pH 8.0, 22°C); 0.000021 mM for N-(3-[[(2S)-3-(3-carbamimidoylphenyl)-1-[4-[(benzylcarbamoyl)amino]piperidin-1-yl]-1-oxopropan-2-yl]sulfamoyl]phenyl)-beta-alaninamide (50 mM Tris/HCl buffer, pH 8.0, 22°C); 0.000022 mM for N-(3-[[(2S)-3-(3-carbamimidoylphenyl)-1-(4-[2-[(cyclohexylcarbamoyl)amino]ethyl]piperidin-1-yl)-1-oxopropan-2-yl]sulfamoyl]phenyl)-beta-alaninamide (50 mM Tris/HCl buffer, pH 8.0, 22°C); 0.000025 mM for N2-(phenylmethanesulfonyl)-D-arginyl-N-[(4-carbamimidoylphenyl)methyl]-L-argininamide (50 mM Tris/HCl buffer, pH 8.0, 22°C); 0.000028 mM for 3-[(2S)-3-[4-[2-([[4-(2-aminoethyl)cyclohexyl]carbamoyl]amino)ethyl]piperidin-1-yl]-2-[(4'-fluoro[1,1'-biphenyl]-3-sulfonyl)amino]-3-oxopropyl]benzene-1-carboximidamide (50 mM Tris/HCl buffer, pH 8.0, 22°C); 0.000028 mM for 3-[(2S)-3-[4-[2-([[4-(2-aminoethyl)cyclohexyl]carbamoyl]amino)ethyl]piperidin-1-yl]-2-[(2'-fluoro[1,1'-biphenyl]-3-sulfonyl)amino]-3-oxopropyl]benzene-1-carboximidamide (50 mM Tris/HCl buffer, pH 8.0, 22°C); 0.000036 mM for 4-[4-[([1-[3-carbamimidoyl-N-(3',4'-dichloro[1,1'-biphenyl]-3-sulfonyl)-L-phenylalanyl]piperidin-4-yl]carbamoyl)amino]cyclohexyl]-N-methylbutanamide (50 mM Tris/HCl buffer, pH 8.0, 22°C); 0.00004 mM for 4-[4-[([1-[3-carbamimidoyl-N-(2'-fluoro[1,1'-biphenyl]-3-sulfonyl)-L-phenylalanyl]piperidin-4-yl]carbamoyl)amino]cyclohexyl]-N-methylbutanamide (50 mM Tris/HCl buffer, pH 8.0, 22°C); 0.000045 mM for N-[(4-carbamimidoylphenyl)methyl]-1-[(2R)-4-oxo-2-[(phenylmethanesulfonyl)amino]-4-(piperazin-1-yl)butanoyl]-L-prolinamide (50 mM Tris/HCl buffer, pH 8.0, 22°C); 0.00005 mM for N2-(phenylmethanesulfonyl)-D-homophenylalanyl-N-[(4-carbamimidoylphenyl)methyl]-L-prolinamide (50 mM Tris/HCl buffer, pH 8.0, 22°C); 0.00005 mM for N2-(phenylmethanesulfonyl)-D-arginyl-N6-[(benzyloxy)carbonyl]-N-[(4-carbamimidoylphenyl)methyl]-L-lysinamide (50 mM Tris/HCl buffer, pH 8.0, 22°C); 0.000052 mM for N2-(phenylmethanesulfonyl)-D-arginyl-N-[(4-carbamimidoylphenyl)methyl]-L-2-aminobutanoylamide (50 mM Tris/HCl buffer, pH 8.0, 22°C); 0.00006 mM for N2-(phenylmethanesulfonyl)-D-arginyl-N-[[2-(aminomethyl)-5-chlorophenyl]methyl]-L-prolinamide (50 mM Tris/HCl buffer, pH 8.0, 22°C); 0.000068 mM for N2-(phenylmethanesulfonyl)-D-arginyl-N-[(4-carbamimidoylphenyl)methyl]-L-norvalinamide (50 mM Tris/HCl buffer, pH 8.0, 22°C); 0.000068 mM for N2-(phenylmethanesulfonyl)-D-arginyl-N-[(4-carbamimidoylphenyl)methyl]glycinamide (50 mM Tris/HCl buffer, pH 8.0, 22°C); 0.000072 mM for 3-[(2S)-3-[4-[2-([[4-(2-aminoethyl)cyclohexyl]carbamoyl]amino)ethyl]piperidin-1-yl]-2-[(3'-fluoro[1,1'-biphenyl]-3-sulfonyl)amino]-3-oxopropyl]benzene-1-carboximidamide (50 mM Tris/HCl buffer, pH 8.0, 22°C)
Ki: 0.000072 mM for 4-[4-[([1-[3-carbamimidoyl-N-(4'-fluoro[1,1'-biphenyl]-3-sulfonyl)-L-phenylalanyl]piperidin-4-yl]carbamoyl)amino]cyclohexyl]-N-methylbutanamide (50 mM Tris/HCl buffer, pH 8.0, 22°C); 0.000074 mM for N-[3-([(2S)-3-(3-carbamimidoylphenyl)-1-[4-(carbamoylamino)piperidin-1-yl]-1-oxopropan-2-yl]sulfamoyl)phenyl]-beta-alaninamide (50 mM Tris/HCl buffer, pH 8.0, 22°C); 0.000081 mM for N-(3-[[(2S)-3-(3-carbamimidoylphenyl)-1-[4-[(methylcarbamoyl)amino]piperidin-1-yl]-1-oxopropan-2-yl]sulfamoyl]phenyl)-beta-alaninamide (50 mM Tris/HCl buffer, pH 8.0, 22°C); 0.000089 mM for 3-[(2S)-3-[4-[2-([[4-(2-aminoethyl)cyclohexyl]carbamoyl]amino)ethyl]piperidin-1-yl]-2-[(3',4'-dichloro[1,1'-biphenyl]-3-sulfonyl)amino]-3-oxopropyl]benzene-1-carboximidamide (50 mM Tris/HCl buffer, pH 8.0, 22°C); 0.00009 mM for D-homophenylalanyl-N-[(4-carbamimidoylphenyl)methyl]-L-alaninamide (50 mM Tris/HCl buffer, pH 8.0, 22°C); 0.000101 mM for N-[(4-carbamimidoylphenyl)methyl]-1-[(2R)-4-(morpholin-4-yl)-4-oxo-2-[(phenylmethanesulfonyl)amino]butanoyl]-L-prolinamide (50 mM Tris/HCl buffer, pH 8.0, 22°C); 0.000111 mM for N-[(4-carbamimidoylphenyl)methyl]-1-[(2R)-4-[4-(3,5-dimethylphenyl)piperazin-1-yl]-4-oxo-2-[(phenylmethanesulfonyl)amino]butanoyl]-L-prolinamide (50 mM Tris/HCl buffer, pH 8.0, 22°C); 0.000123 mM for N-(phenylmethanesulfonyl)-4-carbamimidoyl-D-phenylalanyl-N-[(4-carbamimidoylphenyl)methyl]-L-prolinamide (50 mM Tris/HCl buffer, pH 8.0, 22°C); 0.000143 mM for N2-(phenylmethanesulfonyl)-D-arginyl-N-[(4-carbamimidoylphenyl)methyl]-L-serinamide (50 mM Tris/HCl buffer, pH 8.0, 22°C); 0.000166 mM for N-(phenylmethanesulfonyl)-D-phenylalanyl-N-[(4-carbamimidoylphenyl)methyl]-L-prolinamide (50 mM Tris/HCl buffer, pH 8.0, 22°C); 0.00018 mM for D-homophenylalanyl-N-[(4-carbamimidoylphenyl)methyl]-L-prolinamide (50 mM Tris/HCl buffer, pH 8.0, 22°C); 0.00018 mM for methyl 1-[3-carbamimidoyl-N-(naphthalene-2-sulfonyl)-L-phenylalanyl]piperidine-4-carboxylate (50 mM Tris/HCl buffer, pH 8.0, 22°C); 0.000184 mM for N2-(phenylmethanesulfonyl)-N6-(benzyloxycarbonyl)-D-lysyl-N-[(4-carbamimidoylphenyl)methyl]-L-prolinamide (50 mM Tris/HCl buffer, pH 8.0, 22°C); 0.000207 mM for 4-[4-[([1-[3-carbamimidoyl-N-(3'-fluoro[1,1'-biphenyl]-3-sulfonyl)-L-phenylalanyl]piperidin-4-yl]carbamoyl)amino]cyclohexyl]-N-methylbutanamide (50 mM Tris/HCl buffer, pH 8.0, 22°C); 0.00021 mM for N2-(phenylmethanesulfonyl)-D-arginyl-N-[(4-carbamimidoylphenyl)methyl]-L-phenylalaninamide (50 mM Tris/HCl buffer, pH 8.0, 22°C); 0.00022 mM for D-arginyl-N-[(4-carbamimidoylphenyl)methyl]-L-prolinamide (50 mM Tris/HCl buffer, pH 8.0, 22°C); 0.00023 mM for N2-(phenylmethanesulfonyl)-O-(tert-butyl)-D-glutamyl-N-[(4-carbamimidoylphenyl)methyl]-L-prolinamide (50 mM Tris/HCl buffer, pH 8.0, 22°C); 0.000244 mM for N-[(4-carbamimidoylphenyl)methyl]-1-[(2R)-4-oxo-2-[(phenylmethanesulfonyl)amino]-4-[4-(propan-2-yl)piperazin-1-yl]butanoyl]-L-prolinamide (50 mM Tris/HCl buffer, pH 8.0, 22°C); 0.000248 mM for N-[(4-carbamimidoylphenyl)methyl]-1-[(2R)-4-[4-[3-(dimethylamino)propyl]piperazin-1-yl]-4-oxo-2-[(phenylmethanesulfonyl)amino]butanoyl]-L-prolinamide (50 mM Tris/HCl buffer, pH 8.0, 22°C); 0.000272 mM for N2-(phenylmethanesulfonyl)-D-arginyl-N-[(4-carbamimidoylphenyl)methyl]-L-leucinamide (50 mM Tris/HCl buffer, pH 8.0, 22°C); 0.000322 mM for N-(phenylmethanesulfonyl)-D-valyl-N-[(4-carbamimidoylphenyl)methyl]-L-prolinamide (50 mM Tris/HCl buffer, pH 8.0, 22°C); 0.000335 mM for N-(phenylmethanesulfonyl)-D-cyclohexylalanyl-N-[(4-carbamimidoylphenyl)methyl]-L-prolinamide (50 mM Tris/HCl buffer, pH 8.0, 22°C); 0.000363 mM for 1-[(2R)-4-(4-benzylpiperazin-1-yl)-4-oxo-2-[(phenylmethanesulfonyl)amino]butanoyl]-N-[(4-carbamimidoylphenyl)methyl]-L-prolinamide (50 mM Tris/HCl buffer, pH 8.0, 22°C); 0.000393 mM for N-(phenylmethanesulfonyl)-D-leucyl-N-[(4-carbamimidoylphenyl)methyl]-L-prolinamide (50 mM Tris/HCl buffer, pH 8.0, 22°C); 0.000409 mM for N2-(phenylmethanesulfonyl)-D-arginyl-N-[(4-carbamimidoylphenyl)methyl]-L-valinamide (50 mM Tris/HCl buffer, pH 8.0, 22°C)
Ki: 0.00041 mM for N-(3-[[(2S)-3-(3-carbamimidoylphenyl)-1-[4-[(ethylcarbamoyl)amino]piperidin-1-yl]-1-oxopropan-2-yl]sulfamoyl]phenyl)-beta-alaninamide (50 mM Tris/HCl buffer, pH 8.0, 22°C); 0.000417 mM for N-[(4-carbamimidoylphenyl)methyl]-1-[(2R)-4-[4-(2-hydroxyethyl)piperazin-1-yl]-4-oxo-2-[(phenylmethanesulfonyl)amino]butanoyl]-L-prolinamide (50 mM Tris/HCl buffer, pH 8.0, 22°C); 0.000499 mM for N2-(phenylmethanesulfonyl)-D-arginyl-N-[(4-carbamimidoylphenyl)methyl]-L-isoleucinamide (50 mM Tris/HCl buffer, pH 8.0, 22°C); 0.000624 mM for benzyl 4-[(3R)-4-[(2S)-2-[[(4-carbamimidoylphenyl)methyl]carbamoyl]pyrrolidin-1-yl]-4-oxo-3-[(phenylmethanesulfonyl)amino]butanoyl]piperazine-1-carboxylate (50 mM Tris/HCl buffer, pH 8.0, 22°C); 0.000706 mM for N-(phenylmethanesulfonyl)-4-cyano-D-phenylalanyl-N-[(4-carbamimidoylphenyl)methyl]-L-prolinamide (50 mM Tris/HCl buffer, pH 8.0, 22°C); 0.000738 mM for tert-butyl N2-(phenylmethanesulfonyl)-D-arginyl-N-[(4-carbamimidoylphenyl)methyl]-L-alpha-asparaginate (50 mM Tris/HCl buffer, pH 8.0, 22°C); 0.000821 mM for 5-oxo-N-(phenylmethanesulfonyl)-5-[4-(pyrimidin-2-yl)piperazin-1-yl]-D-norvalyl-N-[(4-carbamimidoylphenyl)methyl]-L-prolinamide (50 mM Tris/HCl buffer, pH 8.0, 22°C); 0.000838 mM for N-[(4-carbamimidoylphenyl)methyl]-1-[(2R)-4-oxo-2-[(phenylmethanesulfonyl)amino]-4-[4-(pyrimidin-2-yl)piperazin-1-yl]butanoyl]-L-prolinamide (50 mM Tris/HCl buffer, pH 8.0, 22°C); 0.001222 mM for 5-[4-[(benzyloxy)carbonyl]piperazin-1-yl]-5-oxo-N-(phenylmethanesulfonyl)-D-norvalyl-N-[(4-carbamimidoylphenyl)methyl]-L-prolinamide (50 mM Tris/HCl buffer, pH 8.0, 22°C); 0.001633 mM for N-(phenylmethanesulfonyl)glycyl-N-[(4-carbamimidoylphenyl)methyl]-L-prolinamide (50 mM Tris/HCl buffer, pH 8.0, 22°C); 0.001637 mM for N-(phenylmethanesulfonyl)-D-alanyl-N-[(4-carbamimidoylphenyl)methyl]-L-prolinamide (50 mM Tris/HCl buffer, pH 8.0, 22°C); 0.0029 mM for D-phenylalanyl-N-[(4-carbamimidoylphenyl)methyl]-L-prolinamide (50 mM Tris/HCl buffer, pH 8.0, 22°C); 0.007344 mM for N-(phenylmethanesulfonyl)-D-alpha-aspartyl-N-[(4-carbamimidoylphenyl)methyl]-L-prolinamide (50 mM Tris/HCl buffer, pH 8.0, 22°C)
KM: 0.019 mM for CH3-SO2-D-cyclohexylalanine-Gly-Arg-4-nitroanilide (pH 8.0, 23°C); 0.026 mM for CH3-SO2-D-cyclohexylglycine-Gly-Arg-4-nitroanilide (pH 8.0, 23°C); 0.043 mM for CH3-SO2-D-Arg-Pro-Arg-7-amido-4-methylcoumarin (pH 8.0, 23°C); 0.055 mM for CH3-O-CO-D-cyclohexylalanine-Gly-Arg-4-nitroanilide (pH 8.0, 23°C); 0.058 mM for Boc-Phe-Ser-Arg-7-amido-4-methylcoumarin (pH 8.0, 23°C); 0.059 mM for D-cyclohexylalanine-Gly-Arg-4-nitroanilide (pH 8.0, 23°C); 0.065 mM for D-hexahydrotyrosine-Gly-Arg-4-nitroanilide (pH 8.0, 23°C); 0.075 mM for Boc-Leu-GLy-Arg-7-amido-4-methylcoumarin (pH 8.0, 23°C); 0.081 mM for Tos-Gly-Pro-Arg-7-amido-4-methylcoumarin (pH 8.0, 23°C); 0.087 mM for D-Phe-Pro-Arg-7-amido-4-methylcoumarin (pH 8.0, 23°C); 0.094 mM for Boc-Phe-Gly-Arg-7-amido-4-methylcoumarin (pH 8.0, 23°C); 0.159 mM for Tos-Gly-Pro-Lys-7-amido-4-methylcoumarin (pH 8.0, 23°C)
Cloning: expression of the catalytic domain in Escherichia coli

Wen, Z.; Wu, C.; Chen, W.; Zeng, X.; Shi, J.; Ge, J.; Chen, H.; Bu, Z. Establishment of MDCK stable cell lines expressing TMPRSS2 and MSPL and their applications in propagating influenza vaccine viruses in absence of exogenous trypsin (2015), Biotechnol. Res. Int., 2015, 402628 .
Organisms: Homo sapiens
Substrates and products: hemagglutinin precursor HA0 + H2O -> ? (enzyme cleaves the heamglutinin precursor of influenza viruses recombinant vaccines Re-5, Re-6, and Re-9)
Function: physiological function (expression of TMPRSS2 supports multicycle growth of H5 highly pathogenic avian influenza viruses recombinant vaccines Re-5 and Re-6 and H9 avian influenza virus recombinant vaccine Re-9 in the absence of trypsin)
Cloning: expression in MDCK cell
Application: molecular biology (establishement of MDCK cell lines stably expressing TMPRSS2. The cell line stably expresses TMPRSS2 after 20 serial passages)